Delta cells
Organism: Homo sapiens
Source: PanglaoDB, cell type

Members (34):
BAIAP3, BCHE, BHLHE41, CASR, EDN3, EHF, ETV1, FFAR4, FRZB, FXYD2, GABRB3, GABRG2, GHSR, GPC5-AS1, HHEX, IAPP, ISL1, KCNK16, LCORL, LEPR, MS4A8, NPTX2, PAX4, PCSK1, PCSK9, PDX1, POU3F1, PRG4, RBP4, RESP18, SCGN, SST, UCP2, UNC5B